CYP27C1 (Cytochrome P450 27C1, Q4G0S4), Homo sapiens

Lipid metabolism enzyme curated in SwissLipids (SLP:000001617). Curated reactions: 2.

1. all-trans-retinol + 2 H+ + O2 + 2 reduced [adrenodoxin] => all-trans-3,4-didehydro retinol + 2 H2O + 2 oxidized [adrenodoxin] (RHEA:50293)
2. all-trans-retinol + 2 H+ + O2 + 2 reduced [adrenodoxin] => all-trans-4-hydroxyretinol + H2O + 2 oxidized [adrenodoxin] (RHEA:50301)